Organism: Clostridium kluyveri DSM 555
Source: RegPrecise 3
Regulator type: RNA regulatory element
Size: 4 genes in 2 operons
Method: comparative genomics reconstruction; positions are relative to the first gene's start codon

Regulated operons:
- fabH-mcp. Element: ATTGATAATAGCACA... at -207 (score 69.9). Genes: fabH (CKL_2324): 3-oxoacyl-[acyl-carrier-protein] synthase, KASIII (EC 2.3.1.41); mcp (CKL_2325): Methyl-accepting chemotaxis protein.
- CKL_3514-fabH. Element: ATATTGATAATAGCA... at -242 (score 70.9). Genes: CKL_3514: hypothetical protein; fabH (CKL_3513): 3-oxoacyl-[acyl-carrier-protein] synthase, KASIII (EC 2.3.1.41).

Regulon: GEMM_RNA_motif regulon
Biological process: Second messenger response
Effector: Cyclic diguanylate
Regulator family: RF01051
Regulog: GEMM_RNA_motif - Clostridiaceae
